Thiamine diphosphate biosynthesis in Mesorhizobium japonicum (strain LMG 29417 / CECT 9101 / MAFF 303099) (Mesorhizobium loti (strain MAFF 303099))

Class: Cofactor biosynthesis

Member: Phosphomethylpyrimidine synthase, gene thiC (mll5795), UniProt Q98AZ3, EC 4.1.99.17
  5-amino-1-(5-phospho-beta-D-ribosyl)imidazole + S-adenosyl-L-methionine = 4-amino-2-methyl-5-(phosphooxymethyl)pyrimidine + CO + 5'-deoxyadenosine + formate + L-methionine + 3 H(+) [RHEA:24840]
  Cofactors: [4Fe-4S] cluster
  Evidence for the pathway: by sequence model
Member: Thiazole synthase, gene thiG (mll5790), UniProt Q98AZ6, EC 2.8.1.10
  [ThiS sulfur-carrier protein]-C-terminal-Gly-aminoethanethioate + 2-iminoacetate + 1-deoxy-D-xylulose 5-phosphate = [ThiS sulfur-carrier protein]-C-terminal Gly-Gly + 2-[(2R,5Z)-2-carboxy-4-methylthiazol-5(2H)-ylidene]ethyl phosphate + 2 H2O + H(+) [RHEA:26297]
  Location: Cytoplasm
  Evidence for the pathway: by sequence model
